Regulated entity: HBG1
Type: protein
Organism: Homo sapiens
Identifier: P69891
Protein name: Hemoglobin subunit gamma-1

Curated causal relations that act on it:
- CTDSPL2 (CTD small phosphatase-like protein 2) increases the expression of HBG1 by transcriptional regulation (indirect).
  Evidence (PMID 20932329; Homo sapiens, K-562 cell; Regulation of transcription): CTD small phosphatase like 2 (CTDSPL2) can increase ε- and γ-globin gene expression in K562 cells and CD34+ cells derived from umbilical cord blood.
- EIF2S1 (Eukaryotic translation initiation factor 2 subunit 1) increases the expression of HBG1 by transcriptional regulation (indirect).
  Evidence (PMID 24714526; Homo sapiens): Reduction of globin inclusions and induction of ATF4 and HbF by the HRI-eIF2αP signaling provide strong bases for targeting this pathway for novel pharmaceutical therapy of hemoglobinopathy.
- KLF11 (Krueppel-like factor 11) increases the expression of HBG1 by transcriptional regulation (indirect).
  Evidence (PMID 10207080; Homo sapiens, K-562 cell; Regulation): Transfection of K562 cells with FKLF cDNA enhanced the expression of the endogenous epsilon- and gamma-globin genes, suggesting an in vivo role of FKLF in fetal and embryonic globin gene expression.
- NFE2 (Transcription factor NF-E2 45 kDa subunit) increases the expression of HBG1 by transcriptional regulation (indirect).
  Evidence (PMID 16287851; Mus musculus, erythroleukemia cell; Regulation of expression): NF-E2 is a transcription activator for the regulation of a number of erythroid- and megakaryocytic lineage-specific genes. Here we present evidence that the large subunit of mammalian NF-E2, p45, is sumoylated in vivo in human erythroid K562 cells. we demonstrated by stable transfection assay that only the wild-type p45, but not its mutant form p45 (K368R), could efficiently rescue β-globin gene expression in the p45-null, erythroid cell line CB3. These data together point to a model of mammalian β-like globin gene activation by sumoylated p45/NF-E2 in erythroid cells.
- BCL11A (BCL11 transcription factor A) represses the expression of HBG1 by transcriptional regulation.
  Evidence (PMID 20712774; Homo sapiens; Regulation): BCL11A maintains silencing of gamma-globin expression in adult erythroid cells and functions as a direct transcriptional regulator of the fetal to adult hemoglobin switch in humans. we found that BCL11A plays a central role in the evolutionarily divergent globin gene switches of mammals. As a factor critical for gamma-globin gene silencing, BCL11A should be considered as a therapeutic target to increase HbF in a directed manner in beta-thalassemia patients.
  Evidence (PMID 29606353; Homo sapiens, culture condition:CD34+ cell): Our findings reveal that direct γ-globin gene promoter repression by BCL11A underlies hemoglobin switching.
  Evidence (PMID 20395365; Homo sapiens, erythroid progenitor cell; Regulation): BCL11A and SOX6 co-occupy the human beta-globin cluster along with GATA1, and cooperate in silencing gamma-globin transcription in adult human erythroid progenitors.
- GATA1 (Erythroid transcription factor) represses the expression of HBG1 by transcriptional regulation (indirect).
  Evidence (PMID 20395365; Homo sapiens, erythroid progenitor cell; Regulation): BCL11A and SOX6 co-occupy the human beta-globin cluster along with GATA1, and cooperate in silencing gamma-globin transcription in adult human erythroid progenitors.
- HOXB6 (Homeobox protein Hox-B6) represses the expression of HBG1 by transcriptional regulation.
  Evidence (PMID 15269212; Homo sapiens): HOXB6 protein represses globin transcript levels in stably transfected K562 cells in a DNA-binding dependent fashion.
- SOX6 (Transcription factor SOX-6) represses the expression of HBG1 by transcriptional regulation (indirect).
  Evidence (PMID 20395365; Homo sapiens, erythroid progenitor cell; Regulation): BCL11A and SOX6 co-occupy the human beta-globin cluster along with GATA1, and cooperate in silencing gamma-globin transcription in adult human erythroid progenitors.